Trimethyllysine dioxygenase, mitochondrial (TMLHE, UniProt Q9NVH6)

Organism: Homo sapiens
Cofactors: 2 Fe2+
EC: 1.14.11.8
Copies in the complex: 2

Reactions catalysed:
N6,N6,N6-Trimethyl-L-lysine + Oxoglutaric acid + Oxygen => 3-Hydroxy-N6,N6,N6-trimethyl-L-lysine + Succinic acid + Carbon dioxide

Function:
Converts trimethyllysine (TML) into hydroxytrimethyllysine (HTML).